FOLR1
Organism: Homo sapiens

Complexes listed under this subunit:
1. FOLR1 x2 [PDB; PDB:4km7, PDB:4lrh, PDB:5izq]